Advances in biotechnological production of santalenes and santalols
Advances in biotechnological production of santalenes and santalols. Wen-long Zha, et al. Chin Herb Med. 2021 Jan;13(1):90-97. PMC9476758, F1

Biosynthetic pathway of santalenes and santalols in planta. IPP: isopentenyl diphosphate; DMAPP: dimethylallyl diphosphate; eFPS: (E,E)-farnesyl diphosphate synthase; (E,E)-FPP: (E,E)-farnesyl diphosphate; STS: santalene/bergamotene synthase; CYP: cytochrome P450 monooxygenase; CPR: cytochrome P450 reductase.
